Transport systems of one family in the Transporter Classification Database (α-Type Channels).

Short putative ORF10 protein of 38 aas and 1 N-terminal TMS. This protein has been shown to be a viroporin that is inhibited by Amantadine (Toft-Bertelsen et al. 2021). Amantadine blocks the ion channel activity of ORF10 (Toft-Bertelsen et al. 2021). See family description for details. A cell-based system combined with flow cytometry has been used to evaluate antibody responses against SARS-CoV-2 transmembrane proteins in patients with COVID-19 (Martin et al. 2022).
  Example: ORF10 protein of severe acute respiratory syndrome coronavirus 2, SARS-CoV-2
  Substrates: molecule
  Protein: YP_009725255 - YP_009725255.1 ORF10 protein - Severe acute respiratory syndrome coronavirus 2 - 1 TMS

Together, these records describe The SARS-CoV-2 ORF10 Viroporin (ORF10 Viroporin) Family (TC 1.A.128).